HXT15 (SGD:S000002404)
GO-CAM causal activity model. Organism: Saccharomyces cerevisiae S288C.

Annotated activities:
- HXT15 has D-glucose transmembrane transporter activity [PMID 10618490]
- HXT15 has fructose transmembrane transporter activity [PMID 10618490]
- HXT15 has mannose transmembrane transporter activity [PMID 10618490]
- HXT15 acts in hexose transmembrane transport [PMID 10618490]
- HXT15 acts in xylitol transmembrane transport [PMID 26996892]
- HXT15 acts in mannitol transmembrane transport [PMID 26996892]
- HXT15 acts in sorbitol transmembrane transport [PMID 26996892]
Other statements:
- HXT15 (located in cell periphery) [PMID 26928762]